Fatty acid degradation in Homo sapiens
Subsystem of Human-GEM, a genome-scale metabolic model of Homo sapiens. It holds 1 reaction and 1 gene.

1. alcohol dehydrogenase (4-oxoretinol) (MAR20068), EC 1.1.1.-
   4-oxoretinol + NAD+ → H+ + NADH + all-trans-4-oxoretinal  (cytosol)
   Genes: ADH1B